A KEGG ortholog group

Diseases
* Deafness, autosomal recessive (H00605)

Functional classification
* KEGG Orthology (KO) > Brite Hierarchies > Protein families: signaling and cellular processes > Domain-containing proteins not elsewhere classified
* Domain-containing proteins not elsewhere classified > Src homology (SH) domain-containing proteins > Signal transducing adaptor proteins

The ortholog described above: GRB2-related adapter protein
KEGG ortholog K23694
Symbol: GRAP

Genes in model organisms
* Homo sapiens (human): GRAP
* Mus musculus (house mouse): Grap
* Rattus norvegicus (rat): Grap
* Danio rerio (zebrafish): grapa, grapb

Cross-references
* GO: 0005070

References
* Feng GS et al. Grap is a novel SH3-SH2-SH3 adaptor protein that couples tyrosine kinases to the Ras pathway. J Biol Chem 271:12129-32 (1996) PMID:8647802
